Glycolysis in Klebsiella oxytoca

Class: Carbohydrate degradation

Sub-pathway: D-glyceraldehyde 3-phosphate and glycerone phosphate from D-glucose
Step 2 of 4: Glucose-6-phosphate isomerase, gene pgi, UniProt P77877, EC 5.3.1.9
  alpha-D-glucose 6-phosphate = beta-D-fructose 6-phosphate [RHEA:11816]
  Location: Cytoplasm
  Function: Catalyzes the reversible isomerization of glucose-6-phosphate to fructose-6-phosphate.
  Evidence for the pathway: by sequence model
